MNXR206175: reaction in the MetaNetX namespace

Reaction: 2,4-dihydroxyhept-2-enedioic acid = cis-2-oxohept-3-enedioic acid + H2O
Mass and charge balanced.

The same reaction in each source database:
- VMH OHEDH: Water + 2-Oxohept-3-ene-1,7-dioate => 2,4-Dihydroxyhept-2-enedioate
